Text mining of the figure suggests these Homo sapiens genes: TLR2, TLR4, NLRP3, TAM, TLR9, GC, STAT3, IRF3

Caption: Microbiota shapes the suppressive immune microenvironment. H. pylori induces expression of the NKG2D ligand in gastric epithelial cells, which is released from the cell surface via protein hydrolysis or extracellular vesicles, leading to decreased expression of the NKG2D receptor on NK cells and cytotoxic granule degranulation, thereby facilitating immune evasion by tumor cells. P. acnes activates the TLR4/PI3K/Akt signaling pathway, inducing M2 TAM polarization, promoting secretion of immunosuppressive factors IL-10 and CCR-2. Butyrate, a derivative of probiotics, negatively regulates the NLRP3-mediated inflammatory signaling pathway, inhibits related macrophage activation, and decreases levels of PD-L1 and IL-10 expression, thereby suppressing tumor growth in mice. H. pylori activates TLR9, promotes expression of negative feedback regulator TRIM30a, downregulates activation of transcription factor IRF3, inhibits the STING signaling pathway, and promotes Th17 inflammatory responses and anti-tumor responses in vivo. H. pylori drives activation of pro-inflammatory T cells, secretes IL-21, induces phosphorylation of STAT3, and induces expression of RORγ-t, promoting Th17 differentiation and IL-17 secretion. H. pylori activates dendritic cells via the TLR2/NLRP3/caspase-1/IL-18 axis to induce Tregs, shaping the immune suppressive microenvironment. H. pylori and Methylobacterium can reduce expression of TGF-β and CD8+ T cell infiltration in a GC mouse model, but their mechanisms remain to be elucidated
Paper: Microbiota and gastric cancer: from molecular mechanisms to therapeutic strategies. Zhou Chen, et al. Front Cell Infect Microbiol. 2025;15(NA). PMC12170596, F4
Pathway figure: Microbiota shapes the suppressive immune microenvironment
